3-chlorobiphenyl
Homo sapiens, Comparative Toxicogenomics Database, MeSH C034280

3-chlorobiphenyl analog results in increased activity of protein:
- NR1I3 (PMID 26231822)
